Pathway figure: Mitochondria complex I deficiency in Candida albicans arrests the cell cycle at S phase through suppressive TOR and PKA pathways
Paper: Mitochondria complex I deficiency in Candida albicans arrests the cell cycle at S phase through suppressive TOR and PKA pathways. Lulu Zhang, et al. FEMS Yeast Res. 2024;24:foae010. PMC11008738, F5
Possible Homo sapiens genes, matched automatically to the figure's text: CAMP

Caption: Model of the nutrient metabolism pathways and cell cycle-associated Sch9/Rim15 signaling network for the longevity of CI mutants. Under carbon source starvation conditions, PKA and TOR (extrinsic pathway) are downregulated; this downregulation results in the upregulation of Rim15. The upregulated Rim15 inactivates the PP2A phosphatase activity, leading to the dephosphorylation of Mpk1. This, in turn, releases the inhibitory roles of Sic1 on Cln1,2/Cdk1 (the cyclin-dependent kinase complexes that activate S phase), thus accelerating the S phase entry (Lu et al. 2011). AMPK/Snf1 (intrinsic pathway), which is upregulated in all CI mutants, especially in nuo1Δ/Δ (Zhang et al. 2018), also regulates G2 to M phase transition. Protein kinases, transcription factors, and various other proteins related to CI mutant responses are colored orange and dark blue, respectively. Arrows and bars refer to direct (full line) or indirect (dashed line) activating and inhibitory interactions, respectively.
